increased lipid accumulation leads to Increased fat mass
Key event relationship 2900, AOP-Wiki
Upstream event: increased lipid accumulation
Downstream event: Increased fat mass

Part of:
- ERa inactivation alters AT expansion and functions and leads to insulin resistance and metabolically unhealthy obesity (AOP 493)